Curated chemical-gene interactions, Comparative Toxicogenomics Database (part 1 of 8)
Organism: Homo sapiens

The compound results in decreased expression of mRNA:
- ADCY6, ATF5, CCNE2, COX15, DEDD, DMTF1, DUSP3, EEF2, GSN, GTF2I, HNRNPA2B1, HNRNPAB, HNRNPH1, IDH2, LIG1, MADD, NDUFV1, PLK4, POLK, PPP1R9A, PSAP, QSOX1, RAC1, RBBP9, SLC25A4, TRAF5, USP5, XPO1 (PMID 15000894)
- BCL2L1, CAPRIN1, CDC14B, CDC25C, CDC5L, CDC73, CDCA7, CDK1, CDK20, EGF, EGFR, MMP16, MMP17, TRAF1 (PMID 18058816)
- CD24, EFNA1, EHF, EPCAM, FXYD3, HOOK1, ITGB6, MPZL2, PLPP2, PRRG4, S100P, SPINT2, TFAP2C, TPD52 (PMID 19682730)
- BMP4, ESR2, FSHR, WNT3 (PMID 23956100)
- SIRT2, SIRT6, SIRT7 (PMID 34272796)
- DPYD, UMPS (PMID 16568373)
- ICAM1, ITGAL (PMID 12649748)
- ABCB6 (PMID 20737486)
- ABCG2 (PMID 21833476)
- ALDH1A1 (PMID 31628941)
- BCL2 (PMID 10822281)
- BIRC5 (PMID 15970709)
- BRCA1 (PMID 15607317)
- CDKN1A (PMID 24211769)
- FAS (PMID 20665104)
- MAPT (PMID 16930453)
- NAT1 (PMID 15015580)
- NOS3 (PMID 19815708)

The compound results in increased expression of mRNA:
- APOD, BIN1, CDH11, CLEC11A, COL18A1, COL1A1, COL1A2, COL4A1, COL4A2, COL6A1, COL6A2, EMP3, ENPP2, FBN1, IGFBP4, NRP1, OLFML3, PCOLCE, POSTN, S100A4, SDC2, SERPINF1, SPARC, THY1 (PMID 19682730)
- AIFM1, CASP10, CASP4, CASP5, CASP7, CASP8, CASP9, CCAR1, CENPS, FADD, PERP, TNFAIP3, TNFSF13, TNFSF13B (PMID 18058816)
- ABCA5, ABCA7, ABCC10, ABCC3, ABCC5, ATP7A, SLC31A1, TAP1 (PMID 20737486)
- BAD, BAK1, BAX, BCL2L1 (PMID 10822281)
- ASPM, AURKA, PRC1 (PMID 17374387)
- CASP1, IL18, IL1B (PMID 31993881)
- E2F5, PTK6, ROCK1 (PMID 15000894)
- ABCB1, CYP3A4 (PMID 15650019)
- ESR1, ESR2 (PMID 19340624)
- BBC3 (PMID 16481741)
- BCL2 (PMID 26884726)
- CASP3 (PMID 16140185)
- FASLG (PMID 15907805)
- MAP1LC3B (PMID 19815708)
- RRM2B (PMID 21704725)
- SOD2 (PMID 9852137)
- TMEM243 (PMID 15556294)
- TP53 (PMID 33002289)
- TYMP (PMID 18630517)
- TYMS (PMID 16568373)
- WNT4 (PMID 23956100)

The compound results in increased expression of protein:
- ALDH9A1, BTG3, BUB3, CASP5, CASP8, CASP9, CCNH, CLPX, CYCS, ELMO3, GTSE1, HSPA7, HSPB3, KCNK3, LCP2, MAPK13, MPP3, OGG1, PTPN7, RAPGEF5, STIP1, TIMM22, TNFSF10, TRIOBP, TRPC3 (PMID 15907983)
- ATF4, AURKA, DDIT3, ERN1 (PMID 34272796)
- BAD, BAK1, BCL2L1, YWHAQ (PMID 10822281)
- CASP12, CASP3, GFAP (PMID 18098270)
- CXCL8, IL10, IL6 (PMID 14698135)
- ABCB1, CYP3A4 (PMID 15650019)
- APAF1, BID (PMID 14749477)
- MAPK8, MAPK9 (PMID 16051289)
- TNFRSF10A, TNFRSF10B (PMID 11212279)
- ABCC3 (PMID 29625142)
- ACTA2 (PMID 31170432)
- AREG (PMID 20726858)
- BAX (PMID 10516758)
- BBC3 (PMID 16481741)
- BIRC5 (PMID 12517802)
- CASP7 (PMID 31433962)
- CCNB1 (PMID 10430095)
- CD274 (PMID 17920123)
- CDKN1A (PMID 16601104)
- CENPF (PMID 12467231)
- DIABLO (PMID 17701358)
- EPCAM (PMID 12695858)
- FAS (PMID 18074150)
- FASLG (PMID 10502406)
- H2AX (PMID 22302033)
- MAP1LC3B (PMID 19815708)
- TFAP2A (PMID 16204029)
- TP53 (PMID 11774260)
- TYMP (PMID 15492279)

The compound results in decreased expression of protein:
- ACADL, ADSS2, BIN3, CTTN, DFFA, EIF4A1, EPCAM, HMMR, IL1R1, MPHOSPH6, MRPS18B, MYC, NME4, PADI2, PCCA, PRDM4, PTGS2, RFC5, RUVBL2, SH3BP2, SUB1, TACC3, ZRANB2 (PMID 15907983)
- ACOT8, CPT1A, CPT2, FABP1, FASN, PPT1 (PMID 30667213)
- BIRC2, BIRC3, BIRC5, MCL1 (PMID 14749477)
- CCND1, CDK4, CDK6, PCNA (PMID 36683349)
- CASP12, RELA, TERT (PMID 17701358)
- CCNB1, CDC25C, SIRT7 (PMID 34272796)
- BCL2L1, TP53 (PMID 11774260)
- ICAM1, ITGAL (PMID 12649748)
- NOS3, SIRT1 (PMID 19520256)
- ABCG2 (PMID 21833476)
- ALDH1A1 (PMID 31628941)
- BCL2 (PMID 10822281)
- MAPT (PMID 16930453)
- MUC16 (PMID 11706781)
- XIAP (PMID 16356831)

The compound results in increased phosphorylation of protein:
- AKT1, GSK3B, MAPK8 (PMID 19426673)
- MAPK1, MAPK3, RAF1 (PMID 12510025)
- CDC25C, CDK1 (PMID 34648812)
- AKT2 (PMID 18071906)
- BCL2 (PMID 10502406)
- BCL2L1 (PMID 18521433)
- EGFR (PMID 16211241)
- EIF2S1 (PMID 34272796)
- FADD (PMID 16450001)
- ERBB3 (PMID 20726858)
- JUN (PMID 15585644)
- MTOR (PMID 27769712)
- QRICH1 (PMID 17510977)
- RB1 (PMID 15138593)

The compound results in increased activity of protein:
- AKT1, MAPK1, MAPK3 (PMID 16211241)
- CYP3A4, NR1I2 (PMID 12065438)
- ABCB1 (PMID 14512701)
- CASP3 (PMID 10075725)
- CASP7 (PMID 22302033)
- CASP8 (PMID 11716366)
- CASP9 (PMID 18098270)
- CDK1 (PMID 10516758)
- CDK2 (PMID 10430095)
- CDK7 (PMID 14646529)
- CYP19A1 (PMID 14691014)
- CYP2C9 (PMID 19202563)
- MAPK8 (PMID 11160861)
- PTEN (PMID 11707646)

The compound results in decreased activity of protein:
- CYP1A2, CYP2C9, CYP2D6, CYP3A4 (PMID 19909766)
- ABCB11 (PMID 20829430)
- BCL2 (PMID 10881025)
- MAPK1 (PMID 19815708)
- NAT1 (PMID 17564303)
- SLC9A1 (PMID 12796407)
- STAT3 (PMID 20106947)

The compound results in increased cleavage of protein:
- BID, DFFA (PMID 18098270)
- BCL2 (PMID 10822281)
- CASP3 (PMID 15492279)
- CASP7 (PMID 27664577)
- CASP8 (PMID 18071906)
- MAP3K1 (PMID 11160861)
- PARP1 (PMID 10075725)

The compound results in increased expression of protein modified form:
- CASP3, CASP8, CASP9, PARP1 (PMID 34272796)
- H2AX, TP53 (PMID 18451153)
- KRT18 (PMID 22907900)

The compound results in decreased phosphorylation of protein:
- CTNNB1, MAPK1, MAPK3 (PMID 23956100)
- AKT1 (PMID 17404021)
- MTOR (PMID 36683349)
- STAT3 (PMID 24525192)

The compound affects the localization of protein:
- BCL2 (PMID 12126962)
- CYCS (PMID 17404021)
- DIABLO (PMID 18098270)
- MAP3K1 (PMID 11160861)
- MAPRE3 (PMID 20417191)
- PRKCD (PMID 9852137)

The compound affects the expression of protein:
- CCNB1, FBXO5, PTTG1 (PMID 27769712)
- BAK1 (PMID 10822281)
- XIAP (PMID 18071906)

The compound results in increased expression of:
- MIR1305, MIR433, MIR488 (PMID 35134991)
- BIRC5 (PMID 16211241)
- PCNA (PMID 9858906)

The compound affects the expression of mRNA:
- DPYD, TYMS (PMID 18630517)
- ABCC2 (PMID 20737486)
- BAK1 (PMID 10822281)

The compound results in increased secretion of protein:
- IL18, IL1B (PMID 31993881)
- CYCS (PMID 10516758)

The compound results in decreased expression of:
- MIR20A, MIR365A, MIR365B (PMID 35134991)

The compound results in decreased localization of protein:
- AR (PMID 20807808)
- MAPRE1 (PMID 20417191)

The compound results in decreased degradation of protein:
- BCL2 (PMID 12126962)

The compound results in decreased expression of promoter:
- BIRC5 (PMID 12517802)

The compound results in decreased cleavage of protein:
- CASP4 (PMID 31993881)

The compound affects the phosphorylation of protein:
- EIF2S1 (PMID 29053414)

The compound results in decreased activity of mRNA:
- NAT1 (PMID 17564303)

The compound results in decreased secretion of protein:
- RS1 (PMID 21738583)

Interactions in context:
- 6-OH-BDE-47 inhibits the reaction [ABCB1 protein results in increased export of the compound] (PMID 28031414)
- ABCB1 gene polymorphism affects the metabolism of the compound (PMID 15901749)
- ABCB1 gene SNP affects the susceptibility to the compound (PMID 16950614)
- ABCB1 mRNA results in decreased susceptibility to the compound (PMID 16322897)
- ABCB1 mRNA results in increased susceptibility to the compound (PMID 15239142)
- ABCB1 protein affects the reaction [acetochlor results in increased susceptibility to the compound] (PMID 18433974)
- ABCB1 protein affects the reaction [alachlor results in increased susceptibility to the compound] (PMID 18433974)
- ABCB1 protein affects the reaction [metolachlor results in increased susceptibility to the compound] (PMID 18433974)
- ABCB1 protein affects the susceptibility to the compound (PMID 33974899)
- ABCB1 protein results in decreased susceptibility to the compound (PMID 15252144, 15990222, 16831368)
- ABCB1 protein results in decreased uptake of the compound (PMID 10617675)
- ABCB1 protein results in increased export of and affects the susceptibility to the compound (PMID 18433974)
- ABCB1 protein results in increased export of the compound (PMID 28031414)
- ABCB1 protein results in increased transport of the compound (PMID 12708479)
- [Calcitriol co-treated with Curcumin] inhibits the reaction [the compound results in increased expression of ABCB1 protein] (PMID 31628941)
- [Calcitriol co-treated with the compound] results in increased expression of ABCB1 mRNA (PMID 31628941)
- [Calcitriol co-treated with the compound] results in increased expression of ABCB1 protein (PMID 31628941)
- Calcitriol inhibits the reaction [[Curcumin co-treated with the compound] results in increased expression of ABCB1 protein] (PMID 31628941)
- Calcitriol inhibits the reaction [the compound results in increased expression of ABCB1 protein] (PMID 31628941)
- Carvedilol inhibits the reaction [ABCB1 protein results in increased transport of the compound] (PMID 12708479)
- [Carvedilol inhibits the reaction [ABCB1 protein results in increased transport of the compound]] which results in decreased susceptibility to the compound (PMID 12708479)
- CEP 33779 inhibits the reaction [ABCB1 protein results in decreased susceptibility to the compound] (PMID 25058526)
- cinchonine analog inhibits the reaction [ABCB1 protein results in decreased susceptibility to the compound] (PMID 20196146)
- cinchonine inhibits the reaction [ABCB1 protein results in decreased susceptibility to the compound] (PMID 20196146)
- Crizotinib inhibits the reaction [ABCB1 protein results in decreased susceptibility to the compound] (PMID 22233293)
- Curcumin analog inhibits the reaction [ABCB1 protein results in decreased susceptibility to the compound] (PMID 26689174)
- [Curcumin co-treated with Calcitriol] inhibits the reaction [the compound results in increased expression of ABCB1 mRNA] (PMID 31628941)
- [Curcumin co-treated with the compound] results in increased expression of ABCB1 protein (PMID 31628941)
- Curcumin inhibits the reaction [ABCB1 protein results in decreased susceptibility to the compound] (PMID 26689174)
- Curcumin inhibits the reaction [[Calcitriol co-treated with the compound] results in increased expression of ABCB1 mRNA] (PMID 31628941)
- Curcumin inhibits the reaction [[Calcitriol co-treated with the compound] results in increased expression of ABCB1 protein] (PMID 31628941)
- Curcumin inhibits the reaction [the compound results in increased expression of ABCB1 mRNA] (PMID 31628941)
- Curcumin inhibits the reaction [the compound results in increased expression of ABCB1 protein] (PMID 31628941)
- [CXCL8 results in increased expression of ABCB1 mRNA] which results in decreased susceptibility to the compound (PMID 21742513)
- [CXCL8 results in increased expression of ABCB1 protein] which results in decreased susceptibility to the compound (PMID 21742513)
- [Cyclosporine results in decreased activity of ABCB1 protein] which results in increased susceptibility to the compound (PMID 18673531)
- HIF1A protein affects the reaction [[the compound co-treated with IL6 protein] results in increased expression of ABCB1 protein] (PMID 29341321)
- Ketoconazole inhibits the reaction [the compound results in increased expression of ABCB1 mRNA] (PMID 16819505)
- Ketoconazole inhibits the reaction [the compound results in increased expression of ABCB1 protein] (PMID 16819505)
- NR1I2 protein promotes the reaction [the compound results in increased expression of and results in increased activity of ABCB1 protein] (PMID 20041327)
- [the compound co-treated with IL6 protein] results in increased expression of ABCB1 protein (PMID 29341321)
- [the compound results in increased activity of NR1I2 protein] which results in increased expression of ABCB1 mRNA (PMID 20041327)
- [the compound results in increased expression of ABCB1] which results in decreased susceptibility to Cisplatin (PMID 21833476)
- [the compound results in increased expression of ABCB1] which results in decreased susceptibility to Doxorubicin (PMID 21833476)
- [the compound results in increased expression of ABCB1] which results in decreased susceptibility to Fluorouracil (PMID 21833476)
- [the compound results in increased expression of ABCB1] which results in decreased susceptibility to Vincristine (PMID 21833476)
- the compound results in increased expression of and binds to and results in increased activity of ABCB1 protein (PMID 29625142)
- pinostrobin inhibits the reaction [ABCB1 protein results in decreased susceptibility to the compound] (PMID 37259354)
- propiconazole inhibits the reaction [ABCB1 protein results in decreased susceptibility to the compound] (PMID 25268938)
- Quinidine inhibits the reaction [ABCB1 protein results in decreased susceptibility to the compound] (PMID 20196146)
- tectochrysin inhibits the reaction [ABCB1 protein results in decreased susceptibility to the compound] (PMID 37259354)
- [valspodar results in decreased activity of ABCB1 protein] which results in increased susceptibility to the compound (PMID 18673531)
- Verapamil inhibits the reaction [ABCB1 protein results in decreased susceptibility to the compound] (PMID 22233293, 25058526)
- Verapamil inhibits the reaction [ABCB1 protein results in increased transport of the compound] (PMID 12708479)
- [Verapamil results in decreased activity of ABCB1 protein] which results in increased susceptibility to the compound (PMID 18673531)
- ABCB4 protein results in decreased susceptibility to the compound (PMID 17697605)
- ABCC1 results in decreased susceptibility to the compound (PMID 15548710)
- HIF1A protein affects the reaction [[the compound co-treated with IL6 protein] results in increased expression of ABCC1 protein] (PMID 29341321)
- [the compound co-treated with IL6 protein] results in increased expression of ABCC1 protein (PMID 29341321)
- ABCC10 protein results in decreased abundance of and results in increased secretion of the compound (PMID 19841739)
- ABCC10 protein results in decreased susceptibility to the compound (PMID 19841739)
- Imatinib Mesylate inhibits the reaction [ABCC10 protein results in decreased abundance of and results in increased secretion of the compound] (PMID 19841739)
- Imatinib Mesylate inhibits the reaction [ABCC10 protein results in decreased susceptibility to the compound] (PMID 19841739)
- nilotinib inhibits the reaction [ABCC10 protein results in decreased abundance of and results in increased secretion of the compound] (PMID 19841739)
- nilotinib inhibits the reaction [ABCC10 protein results in decreased susceptibility to the compound] (PMID 19841739)
- ABCC2 protein affects the susceptibility to the compound (PMID 15645438)
- ABCC2 protein affects the transport of the compound (PMID 15849751)
- ABCC2 protein results in decreased susceptibility to the compound (PMID 15849751)
- ABCC2 protein results in increased export of the compound (PMID 19952419)
- montelukast inhibits the reaction [ABCC2 protein results in increased export of the compound] (PMID 19952419)
- Probenecid promotes the reaction [ABCC2 protein affects the transport of the compound] (PMID 15849751)
- Probenecid promotes the reaction [ABCC2 protein results in decreased susceptibility to the compound] (PMID 15849751)
- verlukast inhibits the reaction [ABCC2 protein results in increased export of the compound] (PMID 19952419)
- [Cisplatin co-treated with the compound] results in increased expression of ABCG2 mRNA (PMID 20705681)
- [ERBB2 results in increased expression of ABCG2] which results in decreased susceptibility to the compound (PMID 21712253)
- [the compound results in decreased expression of ABCG2] which results in decreased susceptibility to Cisplatin (PMID 21833476)
- [the compound results in decreased expression of ABCG2] which results in decreased susceptibility to Doxorubicin (PMID 21833476)
- [the compound results in decreased expression of ABCG2] which results in decreased susceptibility to Fluorouracil (PMID 21833476)
- [the compound results in decreased expression of ABCG2] which results in decreased susceptibility to Vincristine (PMID 21833476)
- [the compound co-treated with Metformin] results in decreased expression of ABL1 mRNA (PMID 29309887)
- ACKR3 mRNA results in decreased susceptibility to the compound (PMID 16322897)
- [Cisplatin co-treated with the compound] results in decreased expression of ADAMTS13 mRNA (PMID 20705681)
- [Cisplatin co-treated with the compound] affects the expression of ADAMTS4 mRNA (PMID 20705681)
- [Cisplatin co-treated with the compound] results in decreased expression of ADAMTS5 mRNA (PMID 20705681)
- [Cisplatin co-treated with the compound] results in decreased expression of ADAMTS7 mRNA (PMID 20705681)
- [Cisplatin co-treated with the compound] results in decreased expression of ADAMTSL4 mRNA (PMID 20705681)
- ADD3 protein affects the susceptibility to the compound (PMID 16217747)
- [Cisplatin co-treated with the compound] results in increased expression of AGT mRNA (PMID 20705681)
- [Doxorubicin co-treated with the compound co-treated with Fluorouracil] results in increased expression of AIFM1 protein (PMID 16168113)
- [Doxorubicin co-treated with the compound] results in increased expression of AIFM1 protein (PMID 16168113)
- [Tretinoin co-treated with the compound] affects the localization of AIFM1 protein (PMID 17701358)
- [Tretinoin co-treated with the compound] results in increased expression of AIFM1 protein (PMID 17701358)
- AKR1B1 protein results in increased susceptibility to the compound (PMID 16734730)
- AKR1C2 mRNA results in increased susceptibility to the compound (PMID 16322897)
- 2-(4-morpholinyl)-8-phenyl-4H-1-benzopyran-4-one inhibits the reaction [the compound results in increased activity of AKT1 protein] (PMID 16211241)
- 4-((3-bromophenyl)amino)-6,7-dimethoxyquinazoline inhibits the reaction [the compound results in increased activity of AKT1 protein] (PMID 16211241)
- AKT1 protein affects the reaction [the compound results in increased activity of CASP3 protein] (PMID 10075725)
- AKT1 protein affects the reaction [the compound results in increased cleavage of PARP1 protein] (PMID 10075725)
- AKT1 protein affects the susceptibility to the compound (PMID 18071906)
- AKT1 protein results in decreased susceptibility to the compound (PMID 16782806)
- [the compound co-treated with Metformin] results in decreased expression of AKT1 mRNA (PMID 29309887)
- [PDK1 protein binds to AKT1 protein] results in decreased susceptibility to [the compound co-treated with 2-(4-morpholinyl)-8-phenyl-4H-1-benzopyran-4-one] (PMID 20361045)
- [PDK1 protein binds to AKT1 protein] which results in decreased susceptibility to the compound (PMID 20361045)
- [pifithrin co-treated with the compound] results in decreased phosphorylation of AKT1 protein (PMID 18516295)
- U 0126 inhibits the reaction [the compound results in increased activity of AKT1 protein] (PMID 16211241)
- AKT2 protein affects the susceptibility to the compound (PMID 18071906)
- AKT3 protein affects the susceptibility to the compound (PMID 18071906)
- [Calcitriol co-treated with Curcumin] promotes the reaction [the compound results in decreased expression of ALDH1A1 mRNA] (PMID 31628941)
- [Calcitriol co-treated with the compound] promotes the reaction [Curcumin results in decreased expression of ALDH1A1 mRNA] (PMID 31628941)
- [Curcumin co-treated with Calcitriol] inhibits the reaction [the compound results in decreased expression of ALDH1A1 protein] (PMID 31628941)
- [Curcumin co-treated with the compound] promotes the reaction [Calcitriol results in decreased expression of ALDH1A1 mRNA] (PMID 31628941)
- Curcumin promotes the reaction [the compound results in decreased expression of ALDH1A1 protein] (PMID 31628941)
- the compound promotes the reaction [Calcitriol results in decreased expression of ALDH1A1 mRNA] (PMID 31628941)
- the compound promotes the reaction [Curcumin results in decreased expression of ALDH1A1 mRNA] (PMID 31628941)
- ALG8 protein affects the susceptibility to the compound (PMID 16217747)
- AMFR mRNA affects the susceptibility to [the compound co-treated with Fluorouracil co-treated with Doxorubicin co-treated with Cyclophosphamide] (PMID 16896004)
- [Cisplatin co-treated with the compound] results in increased expression of ANG mRNA (PMID 20705681)
- [Cisplatin co-treated with the compound] results in increased expression of ANGPT1 mRNA (PMID 20705681)
- [Cisplatin co-treated with the compound] results in increased expression of ANGPTL4 mRNA (PMID 20705681)
- ANP32A protein affects the susceptibility to the compound (PMID 16217747)
- ANXA1 protein results in increased susceptibility to the compound (PMID 16734730)
- ANXA4 results in decreased susceptibility to the compound (PMID 21636539)
- ANXA8 protein results in increased susceptibility to the compound (PMID 16734730)
- AOX1 protein affects the susceptibility to the compound (PMID 16217747)
- [the compound co-treated with Metformin] results in increased expression of APAF1 mRNA (PMID 29309887)
- APLP2 protein affects the susceptibility to the compound (PMID 16217747)
- APOBEC3C protein affects the susceptibility to the compound (PMID 16217747)
- the compound inhibits the reaction [Dihydrotestosterone results in increased localization of AR protein] (PMID 20807808)
- ARF3 protein affects the susceptibility to the compound (PMID 16217747)
- [Cisplatin co-treated with the compound] results in increased expression of ARHGAP24 mRNA (PMID 20705681)
- ARHGDIA mRNA affects the reaction [the compound results in increased activity of CASP3 protein] (PMID 17264767)
- ARHGDIA mRNA affects the susceptibility to the compound (PMID 17264767)
- ARR3 mRNA results in decreased susceptibility to the compound (PMID 16322897)
- [ATF3 protein affects the susceptibility to Arsenic] which affects the susceptibility to the compound (PMID 34364923)
- ATF3 protein affects the susceptibility to the compound (PMID 34364923)
- [norcantharidin co-treated with the compound] results in increased expression of ATF4 protein (PMID 34272796)
- the compound promotes the reaction [norcantharidin results in increased expression of ATF4 protein] (PMID 34272796)
- SIRT7 protein inhibits the reaction [[norcantharidin co-treated with the compound] results in increased expression of ATF4 protein] (PMID 34272796)
- ATP6V1A protein affects the susceptibility to the compound (PMID 16217747)
- ATP7A protein results in decreased susceptibility to the compound (PMID 17510416)
- [the compound co-treated with Metformin] results in decreased expression of ATR mRNA (PMID 29309887)
- [the compound results in decreased susceptibility to norcantharidin] which results in increased expression of AURKA protein (PMID 34272796)
- [the compound co-treated with Metformin] results in decreased expression of AVEN mRNA (PMID 29309887)
- [the compound co-treated with FV-429 compound] promotes the reaction [Oxygen deficiency results in increased expression of AXIN1 protein] (PMID 34648812)
- AXL protein results in increased susceptibility to the compound (PMID 16734730)
- [PD168393 co-treated with the compound] results in increased expression of BAD protein (PMID 16413505)
- [the compound co-treated with Metformin] results in decreased expression of BAG1 mRNA (PMID 29309887)
- BAK1 protein results in increased susceptibility to the compound (PMID 17688235)
- Cholestanols promotes the reaction [the compound results in increased expression of BAX protein] (PMID 33422634)
- Curcumin promotes the reaction [the compound promotes the reaction [Calcitriol results in increased expression of BAX protein]] (PMID 31628941)
- Curcumin promotes the reaction [the compound results in increased expression of BAX protein] (PMID 31628941)
- [Doxorubicin co-treated with the compound] results in increased expression of BAX protein (PMID 16168113)
- [esculetin co-treated with the compound] results in increased expression of BAX protein (PMID 16051289)
- [fisetin co-treated with the compound] results in increased expression of BAX mRNA (PMID 26884726)
- Fluorouracil promotes the reaction [[Doxorubicin co-treated with the compound] results in increased expression of BAX protein] (PMID 16168113)
- Glucosides promotes the reaction [the compound results in increased expression of BAX protein] (PMID 33422634)
- HIF1A protein affects the reaction [IL6 protein inhibits the reaction [the compound results in increased expression of BAX protein]] (PMID 29341321)
- IL6 protein inhibits the reaction [the compound results in increased expression of BAX protein] (PMID 29341321)
- [the compound co-treated with Carboplatin co-treated with Gallic Acid] results in increased expression of BAX mRNA (PMID 33002289)
- [the compound co-treated with Carboplatin co-treated with Gallic Acid] results in increased expression of BAX protein (PMID 33002289)
- [the compound co-treated with Carboplatin] results in increased expression of BAX mRNA (PMID 33002289)
- [the compound co-treated with Carboplatin] results in increased expression of BAX protein (PMID 33002289)
- [the compound co-treated with Gallic Acid] results in increased expression of BAX mRNA (PMID 33002289)
- [the compound co-treated with Gallic Acid] results in increased expression of BAX protein (PMID 33002289)
- the compound promotes the reaction [Calcitriol results in increased expression of BAX protein] (PMID 31628941)
- the compound promotes the reaction [Cholestanols results in increased expression of BAX protein] (PMID 33422634)
- the compound promotes the reaction [Curcumin results in increased expression of BAX protein] (PMID 31628941)
- the compound promotes the reaction [Glucosides results in increased expression of BAX protein] (PMID 33422634)
- [the compound results in increased expression of TP53 protein] which results in increased expression of BAX mRNA (PMID 9041188)
- [the compound results in increased phosphorylation of BCL2 protein] inhibits the reaction [BCL2 protein binds to BAX protein] (PMID 11726273)
- [piperine analog co-treated with the compound] results in increased expression of BAX protein (PMID 37244399)
- BBC3 protein results in increased susceptibility to the compound (PMID 16481741)
- BBS4 mRNA affects the susceptibility to [the compound co-treated with Fluorouracil co-treated with Doxorubicin co-treated with Cyclophosphamide] (PMID 16896004)
- 3,3'-diindolylmethane promotes the reaction [the compound results in decreased expression of BCL2 protein] (PMID 16580691)
- aspartyl-glutamyl-valyl-aspartal inhibits the reaction [the compound results in increased phosphorylation of BCL2 protein] (PMID 11160861)
- BCL2 mRNA results in decreased susceptibility to the compound (PMID 16322897)
- BCL2 protein affects the susceptibility to the compound (PMID 20610805)
- BCL2 protein mutant form results in increased susceptibility to the compound (PMID 20610805)
- BCL2 protein results in decreased susceptibility to the compound (PMID 16275990)
- Calcitriol promotes the reaction [the compound results in decreased expression of BCL2 protein] (PMID 31628941)
- Cholestanols promotes the reaction [the compound results in decreased expression of BCL2 protein] (PMID 33422634)
- [Curcumin co-treated with Calcitriol] promotes the reaction [the compound results in decreased expression of BCL2 protein] (PMID 31628941)
- Curcumin inhibits the reaction [the compound results in increased expression of BCL2 protein] (PMID 16243823)
- Curcumin promotes the reaction [Calcitriol promotes the reaction [the compound results in decreased expression of BCL2 protein]] (PMID 31628941)
- Curcumin promotes the reaction [the compound results in decreased expression of BCL2 protein] (PMID 31628941)
- [CXCL8 results in increased expression of BCL2 mRNA] which results in decreased susceptibility to the compound (PMID 21742513)
- [CXCL8 results in increased expression of BCL2 protein] which results in decreased susceptibility to the compound (PMID 21742513)
- Cycloheximide inhibits the reaction [the compound results in increased phosphorylation of BCL2 protein] (PMID 11726273)
- Cyclosporine promotes the reaction [the compound results in increased phosphorylation of and results in decreased activity of BCL2 protein] (PMID 12086014)
- Dactinomycin inhibits the reaction [the compound results in increased phosphorylation of BCL2 protein] (PMID 11726273)
- Doxorubicin promotes the reaction [the compound results in increased phosphorylation of BCL2 protein] (PMID 16168113)
- [fisetin co-treated with the compound] results in increased expression of BCL2 mRNA (PMID 26884726)
- Genistein inhibits the reaction [the compound results in increased phosphorylation of BCL2 protein] (PMID 15907805)
- Glucosides promotes the reaction [the compound results in decreased expression of BCL2 protein] (PMID 33422634)
- HIF1A protein affects the reaction [IL6 protein inhibits the reaction [the compound results in decreased expression of BCL2 protein]] (PMID 29341321)
- IL6 protein inhibits the reaction [the compound results in decreased expression of BCL2 protein] (PMID 29341321)
- MAP3K1 protein affects the reaction [the compound results in increased phosphorylation of BCL2 protein] (PMID 11160861)
- MAPK8 protein affects the reaction [the compound results in increased phosphorylation of BCL2 protein] (PMID 11160861)
- [the compound co-treated with Metformin] results in decreased expression of BCL2 mRNA (PMID 29309887)
- [the compound co-treated with Sorafenib] results in decreased expression of BCL2 protein (PMID 19664330)
- the compound results in decreased expression of and affects the phosphorylation of BCL2 protein (PMID 10822281)
- the compound results in increased phosphorylation of and results in decreased activity of BCL2 protein (PMID 12086014)

Compound: Paclitaxel (MeSH D017239)
